Try (PW122538)

Organism: Homo sapiens
Category: Physiological

Summary
try

Proteins
Pyruvate dehydrogenase protein X component, mitochondrial (PDHX, O00330)